SynGO synapse annotation of Liprin-beta
GO-CAM causal activity model. Organism: Drosophila melanogaster.
Rationale: This publication provides evidence that liprin beta has a role in synapse formation in drosophila. The authors use two liprin beta null lines (B-delta45 and B-delta83) at tthe fly NMJ. Liprin beta null flies displayed a defect in targeting of axons in the muscle. 14-17% of R7 axons showed projections extending beyond its target (Figure 4). In addition, beta null had a reduction in the number of NMJ boutons (Figure 6). The latter phenotype could be rescued by expression of liprin beta in the nerve or in the muscle. Thus, liprin beta can act both pre- and postsynaptically. It is not known whether liprin beta has a direct role in synapse formation, the synapse formation might be a secondary effect of the axonal targeting defect. 6/6/2018 Pim - I have chosen term 'regulation of synapse assembly (GO:0051963)'. Another annotation to term 'synaptic target recognition (GO:0008039)' might have been possible.. Experimental description: We show here that the single Drosophila Liprin-beta and the Drosophila ortholog of KazrinE, which we have named Liprin-gamma, both physically interact with Liprin-alpha.
Gene products: Liprin-beta

Annotated activities:
1. activity of Liprin-beta [PMID 21084592]
   part of: regulation of synapse assembly (occurs in neuromuscular junction) [PMID 21084592]